Pathway figure: Translation regulation of mRNAs by the fragile X family of proteins through the miRNA pathway
Paper: Translation regulation of mRNAs by the fragile X family of proteins through the miRNA pathway. Anne Cheever, et al. RNA Biol. ;6(2):175-178. PMC4337776, F1
Possible Homo sapiens genes, matched automatically to the figure's text: AGO2, SCPEP1, DICER1, FMR1

Caption: Unphosphorylated FMRP associates with Dicer (top left). The Dicer containing complex then processes pre-miRNAs into mature, double-stranded duplex miRNAs (bottom left). After RISC separates the duplex strands, the single-stranded mature miRNA binds FMRP’s target mRNA to induce translation. Conversely, when FMRP is phosphorylated, Dicer cannot bind and pre-miRNAs are not processed into mature miRNAs (top right). Without activating miRNAs, translation of the target mRNA cannot occur and the result is indirect suppression of translation by FMRP due to loss of Dicer binding.
